Hydroxylated Fatty Acid Biosynthesis

ModelSEED biochemistry holds 49 reactions in this class.

Broader classes: Fatty Acid Biosynthesis; Fatty Acid and Lipid Biosynthesis

Pathways whose reactions all fall in this class (4):
- hydroxylated fatty acid biosynthesis (plants) (23 reactions)
- poly-hydroxy fatty acids biosynthesis (22 reactions)
- ricinoleate biosynthesis (4 reactions)
- vernolate biosynthesis I (5 reactions)